Aflatoxin M1
Mus musculus, Comparative Toxicogenomics Database, MeSH D016607

Effects on cell and tissue processes:
- Aflatoxin M1 affects creatinine metabolic process, in Serum (PMID 34126166)
- [Aflatoxin M1 affects creatinine metabolic process] which results in increased abundance of Creatine, in Serum (PMID 34126166)
- [ochratoxin A co-treated with Aflatoxin M1] affects creatinine metabolic process, in Serum (PMID 34126166)
- [[ochratoxin A co-treated with Aflatoxin M1] affects creatinine metabolic process] which results in increased abundance of Creatine, in Serum (PMID 34126166)
- [Aflatoxin M1 co-treated with ochratoxin A] affects metabolic process, in Kidney (PMID 34126166)
- [[Aflatoxin M1 co-treated with ochratoxin A] affects metabolic process] which results in increased abundance of Lysophosphatidylcholines, in Kidney (PMID 34126166)
